Organism: Escherichia coli (strain ATCC 8739 / DSM 1576 / NBRC 3972 / NCIMB 8545 / WDCM 00012 / Crooks)

Sub-pathway: phosphatidate from CDP-diacylglycerol
Step 1 of 1: CDP-diacylglycerol pyrophosphatase, gene cdh (EcolC_4100), UniProt B1IVG1, EC 3.6.1.26
  a CDP-1,2-diacyl-sn-glycerol + H2O = a 1,2-diacyl-sn-glycero-3-phosphate + CMP + 2 H(+) [RHEA:15221]
  Location: Cell inner membrane; Single-pass membrane protein
  Evidence for the pathway: by sequence model

Pathway: CDP-diacylglycerol degradation (phospholipid metabolism) in Escherichia coli (strain ATCC 8739 / DSM 1576 / NBRC 3972 / NCIMB 8545 / WDCM 00012 / Crooks).
